# NEUROG3
Organism: Homo sapiens
Identifier: Q9Y4Z2
Protein name: Neurogenin-3

Regulation collected from pathway and interaction resources:
Signalling regulators without a cited paper, each inhibits NEUROG3: HES1 [KEGG, Wang]; RABGAP1L [KEGG]
Signalling regulators without a cited paper, each activates NEUROG3: HES6 [Wang]
NEUROG3 (Neurogenin-3) induces transcription of NEUROG3 [ExTRI, NTNU.Curated; PMID 14576336, 22606327, 23471965]
ONECUT1 (Hepatocyte nuclear factor 6) induces transcription of NEUROG3 [ExTRI, KEGG, NTNU.Curated; PMID 10825208, 21786021, 22820919]
SOX9 (Transcription factor SOX-9) induces transcription of NEUROG3 [GEREDB, NTNU.Curated; PMID 17563382, 21829703, 22675211]
GLIS3 (Zinc finger protein GLIS3) induces transcription of NEUROG3 [ExTRI, NTNU.Curated; PMID 21786021, 22820919]
E2F1 (Transcription factor E2F1) induces transcription of NEUROG3 [ExTRI, NTNU.Curated; PMID 21490060]
FOXA2 (Hepatocyte nuclear factor 3-beta) induces transcription of NEUROG3 [ExTRI, NTNU.Curated; PMID 21786021]
FOXO1 (Forkhead box protein O1) induces transcription of NEUROG3 [TRRUST, DoRothEA confidence D; PMID 20033803]
HES1 (Transcription factor HES-1) represses transcription of NEUROG3 [ExTRI, NTNU.Curated; PMID 11334435]
HNF1B (Hepatocyte nuclear factor 1-beta) induces transcription of NEUROG3 [ExTRI, NTNU.Curated; PMID 22820919]
RBPJ (Recombining binding protein suppressor of hairless) represses transcription of NEUROG3 [TFactS; PMID 14641329]
Transcription factors without a cited paper, each regulates transcription of NEUROG3: INSM1 [TFe, DoRothEA confidence A]
Binding partners, no direction known: TCF12 [HINT, HuRI, IntAct; PMID 25910212, 33961781, 25416956, 31515488, 32296183]; TCF4 [HINT, HuRI, IntAct; PMID 33961781, 32296183]

Intercellular roles and location: intracellular